A drug

[Properties]
  Formula: C16H15ClO6
  Exact mass: 338.0557
  Mol weight: 338.74

[Efficacy]
  Antipsoriatic, Arachidonate 5-lipoxygenase inhibitor

[Targets]
  ALOX5

[Pathways of the targets]
  Arachidonic acid metabolism (hsa00590)

Name of this drug: Lonapalene (USAN)
KEGG drug D04770

[Classification]
  Target-based classification of drugs > Enzymes > Oxidoreductases (EC1) > Dioxygenases > ALOX5

[Cross-references]
  CAS: 91431-42-4
  PubChem: 47206584
  ChEBI: 177429
  LigandBox: D04770
  J-GLOBAL: J34.697G
